# Zhx3 (zinc fingers and homeoboxes 3)

Organism: Mus musculus
Source: TRRUST v2
Content: regulatory links found by sentence-based text mining and checked by hand

Activated targets (1):
- Wt1 (WT1 transcription factor): PMID 17056598

Targets, direction not stated (2):
- Zhx1 (zinc fingers and homeoboxes 1): PMID 17056598
- Zhx2 (zinc fingers and homeoboxes 2): PMID 17056598
